MNXR170136: reaction in the MetaNetX namespace

Reaction: beta-muricholate (MNXM44153) + lithocholoyl-CoA (MNXM729839) = lithocholate (MNXM741060) + beta-muricholoyl-CoA (MNXM745332)
Mass and charge balanced.

The same reaction in each source database:
- Rhea 53780: beta-muricholate + lithocholoyl-CoA = beta-muricholoyl-CoA + lithocholate
